Organism: Homo sapiens
Source: PhosphoSitePlus regulatory sites

Modified sites with a known effect (2):
- S379 phosphorylation: SQDFLLFsPEVESLP | function: protein degradation; ubiquitination | process: apoptosis, induced | PMID 23623971
- S599 phosphorylation: PSALKKGsKEKQADF | function: molecular association, regulation | protein binding: C/EBP-beta (induced) | PMID 15308669

Protein: NFE2L1 (NFE2 like bZIP transcription factor 1)
Protein type: DNA-binding; Transcription factor
UniProt: Q14494
